Operon: lytS to lytT operon
Species: Bacillus subtilis 168
Database: SubtiWiki

Genes in order:
1. lytS (BSU_28930): two-component sensor kinase
2. lytT (BSU_28920): two-component response regulator
